Organism: Aspergillus brevijanus CBS 111.46
Core enzymes: NRPS, NRPS, NRPS-like

Genes, in cluster order
- bvjE: nonribosomal peptide synthetase BvjE
- bvjD: aminodeoxychorismate synthase BvjD
- bvjC: para-aminobenzoate synthase BvjC
- bvjB: short-chain dehydrogenase/reductase BvjB
- bvjA: NRPS-like carboxylic acid reductase BvjA
- bvjF: cytochrome P450 monooxygenase BvjF
- bvjG: nonribosomal peptide synthetase BvjG

References: PMID 35537125, doi:10.1039/d2cc01679f

The cluster makes brevijanazine A (FunBGCs FBGC00545).